Type: protein
Organism: Homo sapiens

Curated causal relations that act on it:
miR-3173-5p (microRNA) represses the expression of [this protein] by translation regulation.
  Evidence (PMID 37003125; Homo sapiens, pancreatic ductal adenocarcinoma cell): CAFs promoted chemoresistance in PDAC cells following GEM treatment by secreting exosomes, and maintaining signaling communication with cancer cells. Mechanistically, miR-3173-5p derived from CAF exosomes sponged [this protein] and inhibited ferroptosis after uptake by cancer cells.

Regulated entity: ACSL4
Identifier: O60488
Protein name: Long-chain-fatty-acid--CoA ligase 4